NR2C2 (nuclear receptor subfamily 2, group C, member 2)
Signalling relations curated in SPIKE. Organism: Homo sapiens.

Interacts with: PIK3R4 [PMID 10094049]; STAT3 (IP) [PMID 15764709]; AR (IP) [PMID 10611280, 16713569]; HNF4A [PMID 12522137]; TAB2 (IP) [PMID 14633987, 17158449]; MAPK8IP1 (IP) [PMID 17709393]